Kdo8N-lipid IV(A) (cpd17023) in ModelSEED biochemistry

formula C76H139N3O29P2, charge 0, mass 1619.0

Formed in:
- Lipid A disaccharide + CMP-8-amino-3,8-dideoxy-D-manno-oct-2-ulosonic acid <=> CMP + H+ + Kdo8N-lipid IV(A) (rxn13725)
Consumed in:
- Dodecanoyl-ACP + Kdo8N-lipid IV(A) <=> ACP + Kdo8N-lipid IV(A) with laurate (rxn13695)